MNXR110862: all-trans-13,14-dihydroretinol:acceptor 13,14-oxidoreductas

Reaction: Reduced acceptor (MNXM1102419) + all-trans-retinol (MNXM1363773) = all-trans-13,14-dihydroretinol (MNXM4441) + Acceptor (MNXM8975)
Not balanced or not checked.
Compounds:
- Reduced acceptor (MNXM1102419; keggC:C00030)
- all-trans-retinol (MNXM1363773; chebi:17336), C20H30O, charge 0, SMILES CC1=C(/C=C/C(C)=C/C=C/C(C)=C/CO)C(C)(C)CCC1
- all-trans-13,14-dihydroretinol (MNXM4441; chebi:52075), C20H32O, charge 0, SMILES CC1=C(/C=C/C(C)=C/C=C/C(C)CCO)C(C)(C)CCC1
- Acceptor (MNXM8975; keggC:C00028)
EC numbers: 1.3.99.23 (all-trans-retinol 13,14-reductase)

The same reaction in each source database:
- KEGG R07163 (all-trans-13,14-dihydroretinol:acceptor 13,14-oxidoreductas): all-trans-13,14-Dihydroretinol + Acceptor <=> Retinol + Reduced acceptor
